# Aortic aneurysm
Organism: Homo sapiens
Source: UniProt keyword, keyword

Members (16):
1. ACTA2, BGN, COL3A1, FBN1, FOXE3, IPO8, LOX, MFAP5, MYH11, MYLK, PRKG1, SMAD3, TGFB2, TGFBR1, TGFBR2, THSD4